RAD52 (RAD52 DNA repair protein)
Homo sapiens, PhosphoSitePlus regulatory sites

Protein type: DNA repair, damage
UniProt: P43351

Modified sites with a known effect (13):
- Y104 phosphorylation: DLNNGKFyVGVCAFV | domain Rad52_Rad22 | function: activity, induced; molecular association, regulation; intracellular localization | process: DNA repair, induced | other binding: DNA (induced) | note: enhances ssDNA annealing activity by attenuating dsDNA binding.; single-strand annealing but not homologous recombination repair | PMID 12379650; 21804533; 23836560
- K133 acetylation: YGVSEGLkSKALSLE | domain Rad52_Rad22 | function: molecular association, regulation; intracellular localization | process: DNA repair, induced | protein binding: RFA2 (induced); RPA3 (induced); RAD51 (induced); RPA1 (induced) | note: accumulation of RAD52 at DSB sites | PMID 29590107
- K177 acetylation: DYLRSLNkLPRQLPL | domain Rad52_Rad22 | function: molecular association, regulation; intracellular localization | process: DNA repair, induced | protein binding: RFA2 (induced); RPA3 (induced); RAD51 (induced); RPA1 (induced) | note: accumulation of RAD52 at DSB sites | PMID 29590107
- K190 acetylation: PLEVDLTkAKRQDLE | function: molecular association, regulation; intracellular localization | process: DNA repair, induced | protein binding: RFA2 (induced); RPA3 (induced); RAD51 (induced); RPA1 (induced) | note: accumulation of RAD52 at DSB sites | PMID 29590107
- K192 acetylation: EVDLTKAkRQDLEPS | function: molecular association, regulation; intracellular localization | process: DNA repair, induced | protein binding: RFA2 (induced); RPA3 (induced); RAD51 (induced); RPA1 (induced) | note: accumulation of RAD52 at DSB sites | PMID 29590107
- K262 acetylation: HQRKLRQkQLQQQFR | function: molecular association, regulation; intracellular localization | process: DNA repair, induced | protein binding: RFA2 (induced); RPA3 (induced); RAD51 (induced); RPA1 (induced) | note: accumulation of RAD52 at DSB sites | PMID 29590107
- K274 acetylation: QFRERMEkQQVRVST | function: molecular association, regulation; intracellular localization | process: DNA repair, induced | protein binding: RFA2 (induced); RPA3 (induced); RAD51 (induced); RPA1 (induced) | note: accumulation of RAD52 at DSB sites | PMID 29590107
- K286 acetylation: VSTPSAEkSEAAPPA | function: molecular association, regulation; intracellular localization | process: DNA repair, induced | protein binding: RFA2 (induced); RPA3 (induced); RAD51 (induced); RPA1 (induced) | note: accumulation of RAD52 at DSB sites | PMID 29590107
- K323 acetylation: GVTQELIkTLEDNSE | function: molecular association, regulation; intracellular localization | process: DNA repair, induced | protein binding: RFA2 (induced); RPA3 (induced); RAD51 (induced); RPA1 (induced) | note: accumulation of RAD52 at DSB sites | PMID 29590107
- K344 acetylation: DAGDGVVkPSSRADP | function: molecular association, regulation; intracellular localization | process: DNA repair, induced | protein binding: RFA2 (induced); RPA3 (induced); RAD51 (induced); RPA1 (induced) | note: accumulation of RAD52 at DSB sites | PMID 29590107
- K406 acetylation: GNWESHRkSQDMKKR | function: molecular association, regulation; intracellular localization | process: DNA repair, induced | protein binding: RFA2 (induced); RPA3 (induced); RAD51 (induced); RPA1 (induced) | note: accumulation of RAD52 at DSB sites | PMID 29590107
- K411 sumoylation: HRKSQDMkKRKYDPS | function: intracellular localization | PMID 20190268
- K412 sumoylation: RKSQDMKkRKYDPS_ | function: intracellular localization | PMID 20190268
